MNXR206259: reaction in the MetaNetX namespace

Reaction: 1-Eicosapentenoylglycerophosphocholine (Delta 5, 8, 11, 14, 17), Sn1-Lpc (20:5) (MNXM1560709) [side 1] + H(+) (MNXM1) [side 2] + ADP (MNXM40333) [side 2] + phosphate (MNXM9) [side 2] = 1-Eicosapentenoylglycerophosphocholine (Delta 5, 8, 11, 14, 17), Sn1-Lpc (20:5) (MNXM1560709) [side 2] + ATP (MNXM3) [side 2] + H2O (WATER) [side 2]
Mass and charge balanced. Transport between compartments.

The same reaction in each source database:
- VMH PCHOLN205_HSABCt: Water [cytosol] + ATP [cytosol] + 1-Eicosapentenoylglycerophosphocholine (Delta 5, 8, 11, 14, 17), Sn1-Lpc (20:5) [cytosol] => h [cytosol] + ADP [cytosol] + hydrogenphosphate [cytosol] + 1-Eicosapentenoylglycerophosphocholine (Delta 5, 8, 11, 14, 17), Sn1-Lpc (20:5) [extracellular]
